Pathway figure: Proposed mechanism for MnSOD-mediated mitochondria to nucleus signaling and crosstalk with the IIS pathway
Paper: Transcriptional profiling of MnSOD-mediated lifespan extension in Drosophila reveals a species-general network of aging and metabolic genes. Christina Curtis, et al. Genome Biol. 2007;8(12):R262-R262. PMC2246264, Figure 9
Candidate Homo sapiens genes, from OCR of the figure and alias matching: PTEN, RHEB, AKT1, DUSP10, REL, NFKB2

Caption: Proposed mechanism for MnSOD-mediated mitochondria to nucleus signaling and crosstalk with the IIS pathway. The data suggest a model in which MnSOD catalyzed detoxification of superoxide results in increased intracellular hydrogen peroxide levels that mediate various signaling events. Such events include the activation of the JNK and NF-κB pathways. Pathway components that demonstrate increased expression due to MnSOD over-expression are highlighted in yellow. Note that genes up-regulated at both time points are indicated by black text, those up-regulated only at the first time point assayed are indicated by grey text, whereas those up-regulated only at the later time point are denoted by blue text. Solid lines indicate direct interactions, dashed lines indicate indirect interactions, dotted lines indicate translocation events, and '?' indicates hypothetical or speculative elements. The proposed retrograde signal from the mitochondria to the nucleus mediated by hydrogen peroxide is shown in red. Numerous genes are up-regulated as a result of these signaling events and some were also identified as being similarly altered in long-lived C. elegans IIS mutants, suggesting their role as species-general lifespan effectors. These genes are indicated as are the biological processes that they contribute to. Hydrogen peroxide reversibly inhibits PTEN [105], an upstream inhibitor of IIS, resulting in activation of phosphoinositide 3-kinase (PI3K) signaling. In accordance with this, Pk61C gene expression levels are up-regulated as are some downstream components of the IIS pathway in response to MnSOD over-expression. Increased IIS activity results in dFOXO inactivation and since MnSOD may be a direct transcriptional target, this suggests that feedback regulation may occur. The proposed feedback loop between MnSOD and the IIS pathway is also shown in red. Crosstalk between TOR and its binding partner, raptor, with the mitochondrion has been suggested [111], although the molecular basis has not been elucidated. As shown here, hydrogen peroxide may participate in this mechanism. ET, electron transport; ILP, insulin-like peptide.
